# UBE2L5
Organism: Homo sapiens
Identifier: A0A1B0GUS4
Protein name: Ubiquitin-conjugating enzyme E2 L5

Regulation collected from pathway and interaction resources:
RPS27A+UBA1 complex activates UBE2L5 [SIGNOR; PMID 34199813]
RPS27A+UBA6 complex activates UBE2L5 [SIGNOR; PMID 34199813]
UBA1+UBA52 complex activates UBE2L5 [SIGNOR; PMID 34199813]
UBA1+UBB complex activates UBE2L5 [SIGNOR; PMID 34199813]
UBA1+UBC complex activates UBE2L5 [SIGNOR; PMID 34199813]
UBA52+UBA6 complex activates UBE2L5 [SIGNOR; PMID 34199813]
UBA6+UBB complex activates UBE2L5 [SIGNOR; PMID 34199813]
UBA6+UBC complex activates UBE2L5 [SIGNOR; PMID 34199813]

Intercellular roles and location: intracellular